Cortisol 21-sulfate
KEGG compound C02822

Properties
Formula: C21H30O8S
Exact mass: 442.1661
Mol weight: 442.52

Reactions
3'-Phosphoadenylyl sulfate + Cortisol <=> Adenosine 3',5'-bisphosphate + Cortisol 21-sulfate (R02839, EC 2.8.2.18)

Classification
Lipids > ST  Sterol lipids > ST02 Steroids > ST0203 C21 steroids (gluco/mineralocorticoids, progestogins) and derivatives
Lipids > ST  Sterol lipids > ST05 Steroid conjugates > ST0502 Sulfates

Cross-references
CAS: 1253-43-6
PubChem: 5770
ChEBI: 16473 182395
LIPIDMAPS: LMST05020020
NIKKAJI: J697.386H
